A KEGG ortholog group

## Modules
* Bacillus anthracis pathogenicity signature, polyglutamic acid capsule biosynthesis (M00860)

## Functional classification
* KEGG Orthology (KO) > Brite Hierarchies > Protein families: genetic information processing > Transcription factors
* Transcription factors > Prokaryotic type > Other transcription factors > BglG family

The ortholog described above: capsule synthesis positive regulator AcpA
KEGG ortholog K22977
Symbol: acpA

## Cross-references
* COG: COG3711

## References
* Vietri NJ et al. Identification and characterization of a trans-activator involved in the regulation of encapsulation by Bacillus anthracis. Gene 152:1-9 (1995) PMID:7828912
